Protein-L-Methionine-S-Oxides (cpd27938) in ModelSEED biochemistry

formula C5H10NO2R2S, charge 1; SMILES *[NH2+][C@@H](CCS(C)=O)C(*)=O

Synonyms: L-methionine S-oxide residue; Protein L-methionine S-oxide; a peptide-L-methionine-S-oxide; a protein-L-methionine-S-oxide

MetaCyc Protein-L-Methionine-S-Oxides; ChEBI 15989

Formed in:
- H2O + Ox-Thioredoxin + Protein-L-methionine <=> Protein-L-Methionine-S-Oxides + Red-Thioredoxin (rxn25060, EC 1.8.4.11)
- H2O + Ox-Thioredoxin + Protein-L-methionine <=> trdrd + Protein-L-Methionine-S-Oxides (rxn30966)